Compound: N-Hydroxy-L-tyrosine
KEGG compound C03004

## Properties
  Formula: C9H11NO4
  Exact mass: 197.0688
  Mol weight: 197.19

## Reactions
  L-Tyrosine + Oxygen + [Reduced NADPH---hemoprotein reductase] <=> N-Hydroxy-L-tyrosine + [Oxidized NADPH---hemoprotein reductase] + H2O (R00730, EC 1.14.14.36)
  N-Hydroxy-L-tyrosine + Oxygen + [Reduced NADPH---hemoprotein reductase] <=> N,N-Dihydroxy-L-tyrosine + [Oxidized NADPH---hemoprotein reductase] + H2O (R04460, EC 1.14.14.36)

## Pathways
  Cyanoamino acid metabolism (map00460)
  Metabolic pathways (map01100)
  Biosynthesis of secondary metabolites (map01110)

## Modules
  Cyanogenic glycoside biosynthesis, tyrosine => dhurrin (M00369)

## Cross-references
  PubChem: 5913
  NIKKAJI: J2.373.905D
